A pathway in Homo sapiens.

Interactions (the order is not curated; it follows the arrows of the diagram):
1. PS [endoplasmic reticulum] => PE [mitochondria] (catalysed by EMC4:EMC3:EMC6:EMC8:MMGT1:EMC8 complex:EMC1:EMC7:EMC10:EMC2 complex; PMID 27390132)
2. DNM1L => Mitochondrial fission (PMID 36977595)
3. EMC4:EMC3:EMC6:EMC8:MMGT1:EMC8 complex:EMC1:EMC7:EMC10:EMC2 complex stimulates SLC25A46 (PMID 27390132)
4. SLC25A46 stimulates DNM1L (PMID 36977595)
5. SLC25A46 stimulates EMC4:EMC3:EMC6:EMC8:MMGT1:EMC8 complex:EMC1:EMC7:EMC10:EMC2 complex (PMID 27390132)
6. SLC25A46 -| (MFN2, MFN1) (PMID 27543974)
7. SLC25A46 -| OPA1 [mitochondria] (PMID 27543974)
8. SLC25A46 binds MICOS complex:APOO:IMMT:MICOS13:CHCHD6:MICOS10:APOOL:CHCHD3 complex (PMID 27543974)
9. SLC25A46 binds PE [mitochondria] (PMID 27390132)
10. (MFN2, MFN1) => Outer membrane fusion (PMID 27543974)
11. (MFN2, MFN1) stimulates OPA1 [mitochondria] (PMID 36977595)
12. OPA1 [mitochondria] => Inner membrane fusion [mitochondria] (PMID 36977595)
13. OPA1 [mitochondria] => Cristae Formation [mitochondria] (PMID 27543974)
14. MICOS complex:APOO:IMMT:MICOS13:CHCHD6:MICOS10:APOOL:CHCHD3 complex => Cristae Formation [mitochondria] (PMID 27543974)

Genes and proteins (21): MFN2, MFN1, EMC4, EMC3, OPA1, EMC6, EMC8, SLC25A46, MMGT1, APOO, IMMT, MICOS13, CHCHD6, EMC1, EMC7, MICOS10, APOOL, CHCHD3, DNM1L, EMC10, EMC2

Metabolites: PE, PS

This is the pathway: SLC25A46 pathway
Homo sapiens pathway, WikiPathways WP5521
Classified as: disease pathway; Charcot-Marie-Tooth disease

SLC25A46 is one of the genes found in Charcot-Marie-Tooth disorder. This pathway has been analyzed with expression data. View the pathway with expression data visualization: https://classic.wikipathways.org/index.php/Image:SLC25A46-Pathway.pdf#file. Download the pathway with expression data visualization: [[Image:SLC25A46-Pathway.pdf]]

Notes on components:
- MICOS complex: Complex Portal
- EMC8 complex: Could also be the EMC9 complex. Complex Portal
References:
- Janer A et al. (2016) SLC25A46 is required for mitochondrial lipid homeostasis and cristae maintenance and is responsible for Leigh syndrome. EMBO Mol Med. PMID 27390132
- Wan J et al. (2016) Loss of function of SLC25A46 causes lethal congenital pontocerebellar hypoplasia. Brain. PMID 27543974
- Schuettpelz J et al. (2023) The role of the mitochondrial outer membrane protein SLC25A46 in mitochondrial fission and fusion. Life Sci Alliance. PMID 36977595